Dihydroalprenolol
organism not stated, Comparative Toxicogenomics Database, MeSH D004082

Dihydroalprenolol binds to protein:
- ADRB2 (PMID 15477226)
